Organism: Homo sapiens
Source: CORUM
Cell line: HEK293T cell; HeLa cell
Purification: coimmunoprecipitation
Reference: PMID 17891140

Subunits (3):
- BECN1 (beclin 1): Beclin-1
- SH3GLB1 (SH3 domain containing GRB2 like, endophilin B1): Endophilin-B1
- UVRAG (UV radiation resistance associated): UV radiation resistance-associated gene protein

Complex: BIF1-UVRAG-Beclin1 complex
Bif-1 forms a complex with Beclin1 through ultraviolet irradiation resistance-associated gene (UVRAG) to facilitate the activation of the PI3KC3 lipid kinase and autophagosome formation under starvation conditions (PMID: 17891140).
Synonyms: SH3GLB1-UVRAG-BECN1 complex; BECN1-SH3GLB1-UVRAG complex
Functions: autophagosome assembly; autophagy; response to starvation
